Complex: Protein geranylgeranyltransferase type II complex
Organism: Homo sapiens
Complex Portal accession: CPX-2919
Also called: Geranylgeranyl transferase type-2 complex; Geranylgeranyl transferase type II complex; GGTase-II complex; GGTaseII complex; PGGT complex; PGGTase-II complex; RAS proteins geranylgeranyltransferase complex; Type II protein geranyl-geranyltransferase complex; Rab-protein geranylgeranyltransferase complex; Type 2 protein geranyl-geranyltransferase complex; component B complex; Rabggta-Rabggtb complex; Rabggta-Rabggtb heterodimer; PGTA-PGTB2 complex
Assembly: Heterodimer

Catalyzes the transfer of a 20-hydrocarbon geranyl-geranyl moiety from geranyl-geranyl pyrophosphate to a Rab protein having the C-terminal sequence -XXCC, -XCXC and -CCXX , where both cysteines may become modified. Requires both Zn2+ and Mg2+ for maximal activity. Associates with an accessory protein Rep (Rab escort protein).

Properties: Consists of an alpha and a beta subunit.

Gene Ontology: zinc ion binding (GO:0008270); Rab geranylgeranyltransferase activity (GO:0004663); Rab-protein geranylgeranyltransferase complex (GO:0005968)

Components:
RABGGTB (Geranylgeranyl transferase type-2 subunit beta, UniProt P53611), 1 copy
RABGGTA (Geranylgeranyl transferase type-2 subunit alpha, UniProt Q92696), 1 copy

EC: 2.5.1.60
Rhea reactions: RHEA:21240
Reactome: R-HSA-8870460, R-HSA-6801105
ChEMBL targets: CHEMBL4523994
Evidence: biological system reconstruction evidence based on orthology evidence used in manual assertion (ECO:0005544)
References: PMID 12702202